# Apobr, apolipoprotein B receptor (Rattus norvegicus)

Lipid-related gene in the LIPID MAPS Proteome Database (LMP013580). Gene ID 499264. UniProt D4A7C9.

Synonyms: Apob48r; RGD1565169;
Alternate names: apolipoprotein B receptor; apolipoprotein B48 receptor; apolipoprotein B-100 receptor;
Map Location: 1q36
GO function: very-low-density lipoprotein particle receptor activity (IEA)
GO process: lipid transport (IEA); triglyceride metabolic process (IEA)
GO component: membrane (IEA)
Domains: Apolipoprotein B receptor